Organism: Homo sapiens
Source: OmniPath curated transcription factor targets

Targets, with the resources that list them (4):
- ODC1 (ornithine decarboxylase 1): CollecTRI, DoRothEA, DoRothEA-A, ExTRI, HTRI, HTRIdb, TRRUST; PMID 12565711, 19789310, 8637719
- TERT (telomerase reverse transcriptase): CollecTRI, DoRothEA, ExTRI, GEREDB, GOA, TRRUST; PMID 10723141, 10786671, 10986277, 11287602, 12821782, 19787269, 19912441, 20723213 and 2 more
- PTEN (phosphatase and tensin homolog): CollecTRI, DoRothEA, ExTRI, TRRUST; PMID 17998413
- UBTF (upstream binding transcription factor): CollecTRI, SIGNOR; PMID 15282543

Transcription factor: MXD1 (MAX dimerization protein 1)
